Pathway figure: MUC4-mediated regulation of acute phase protein lipocalin 2 through HER2/AKT/NFKB signaling in pancreatic cancer
Paper: MUC4-mediated regulation of acute phase protein lipocalin 2 through HER2/AKT/NF-κB signaling in pancreatic cancer. Sukhwinder Kaur, et al. Clin Cancer Res. ;20(3):688-700. PMC3946494, Figure 6
Text mining of the figure suggests these Homo sapiens genes: PIK3R6, AKT2, PIK3CD, PIK3CA, PIK3R3, NFKB1, PIK3R4, PIK3CG, PIK3R5, AKT3, AKT1, PIK3CB

Caption: MUC4 stabilizes HER2, leading to the PI3K-dependent activation of AKT and activated AKT enhances the phosphorylation of the NF-κB p65 subunit. The lipocalin 2 promoter has an NF-κB–binding site; activated NF-κB induces lipocalin 2 transcription in pancreatic cancer cells. Thus, MUC4-mediated activation of NF-κB via the HER2/PI3K/AKT pathway leads to elevated expression of lipocalin 2 during pancreatic cancer progression.
